PHF20L1 (PHD finger protein 20-like 1)
Signalling relations curated in SPIKE. Organism: Homo sapiens.

Interacts with: H3C2 [PMID 16415788]; H4C15 [PMID 16415788]